Target: ASXL1
Organism: Homo sapiens
Identifier: Q8IXJ9
Protein name: Polycomb group protein ASXL1

Regulation collected from pathway and interaction resources:
1. NCOA1 (Nuclear receptor coactivator 1) activates ASXL1 [SIGNOR; PMID 16606617]
2. AR (Androgen receptor) regulates transcription of ASXL1 [HTRIdb; PMID 20610535]
3. FOXP3 (Forkhead box protein P3) regulates transcription of ASXL1 [HTRIdb; PMID 20554955]
4. SOX2 (Transcription factor SOX-2) induces transcription of ASXL1 [ExTRI, NTNU.Curated, TRRUST, DoRothEA confidence D; PMID 22542624]
5. hsa-miR-206 targets the mRNA of ASXL1 [miRTarBase; PMID 34234552]
6. Binding partners, no direction known: AKT1 [IntAct, Lit-BM-17; PMID 18624398, 35512704]; BAP1 [BioGRID, HINT, IntAct; PMID 26437366, 34186160, 19615732, 20436459, 22897849, 26416890, 26739236, 33961781, 36865140, 36991118, 37556531]; NCK1 [DOMINO, SPIKE; PMID 17474147]

Intercellular roles and location: intracellular
SIGNOR pathways: Acute Myeloid Leukemia